# TLR3-IRF7 signaling pathway
KEGG network element N00148, Homo sapiens
Type: Reference

[Definition]
TLR3 -> TICAM1 -> TRAF3 -> (IKBKE+TBK1) -> IRF7 => IFNA

[Steps]
1. TLR3 activates TICAM1.
2. TICAM1 activates TRAF3.
3. TRAF3 activates (IKBKE+TBK1).
4. (IKBKE+TBK1) activates IRF7.
5. IRF7 induces expression of IFNA (IFNA1, IFNA2, IFNA4, IFNA5, IFNA6, IFNA7, IFNA8, IFNA10, IFNA13, IFNA14, IFNA16, IFNA17, IFNA21).

[Genes]
TLR3; toll like receptor 3 (GeneID 7098)
TICAM1; toll like receptor adaptor molecule 1 (GeneID 148022)
TRAF3; TNF receptor associated factor 3 (GeneID 7187)
IKBKE; inhibitor of nuclear factor kappa B kinase subunit epsilon (GeneID 9641)
TBK1; TANK binding kinase 1 (GeneID 29110)
IRF7; interferon regulatory factor 7 (GeneID 3665)
IFNA1; interferon alpha 1 (GeneID 3439)
IFNA2; interferon alpha 2 (GeneID 3440)
IFNA4; interferon alpha 4 (GeneID 3441)
IFNA5; interferon alpha 5 (GeneID 3442)
IFNA6; interferon alpha 6 (GeneID 3443)
IFNA7; interferon alpha 7 (GeneID 3444)
IFNA8; interferon alpha 8 (GeneID 3445)
IFNA10; interferon alpha 10 (GeneID 3446)
IFNA13; interferon alpha 13 (GeneID 3447)
IFNA14; interferon alpha 14 (GeneID 3448)
IFNA16; interferon alpha 16 (GeneID 3449)
IFNA17; interferon alpha 17 (GeneID 3451)
IFNA21; interferon alpha 21 (GeneID 3452)

[Network maps]
TLR signaling (nt06517)
Kaposi sarcoma-associated herpesvirus (KSHV) (nt06164)

[Pathways]
Toll-like receptor signaling pathway (hsa04620)

[References]
Uematsu S and Akira S. Toll-like receptors and Type I interferons. J Biol Chem 282:15319-23 (2007) PMID:17395581
Akira S et al. Pathogen recognition and innate immunity. Cell 124:783-801 (2006) PMID:16497588
Boo KH and Yang JS. Intrinsic cellular defenses against virus infection by antiviral type I interferon. Yonsei Med J 51:9-17 (2010) PMID:20046508
